Relations of Homo sapiens LINC01036 in Comparative Toxicogenomics Database, through Pathway Commons

LINC01036 is affected by Aflatoxin B2 alpha [PMID 30157460]; aflatoxin B1 [PMID 30157460].